EC 4.2.1.74: medium-chain-enoyl-CoA hydratase

Other names: long-chain-enoyl-CoA hydratase; long-chain enoyl coenzyme A hydratase
Class: Lyases (EC 4.-.-.-) > Carbon-oxygen lyases (EC 4.2.-.-) > Hydro-lyases (EC 4.2.1.-)
Reaction catalysed:
- a medium-chain (3S)-3-hydroxyacyl-CoA = a medium-chain (2E)-enoyl-CoA + H2O
Rhea reactions: a medium-chain (3S)-3-hydroxyacyl-CoA = a medium-chain (2E)-enoyl-CoA + H2O (RHEA:71647)
Comments:
- Acts in the reverse direction.
- The best substrate for the porcine enzyme is oct-2-enoyl-CoA.
- Unlike EC 4.2.1.17 does not act on crotonoyl-CoA.
